Pathway figure: Benzyl iso-quinoline alkaloid biosynthesis pathway in T
Paper: Genome sequencing and functional analysis of a multipurpose medicinal herb Tinospora cordifolia (Giloy). Shruti Mahajan, et al. Sci Rep. 2024;14(NA). PMC10837142, F4
Possible Homo sapiens genes, matched automatically to the figure's text: CALD1, DIH1, TTR, CSE1L, CTNND1, BCAR1, TMX2-CTNND1, RNMT, MYC

Caption: Benzyl iso-quinoline alkaloid biosynthesis pathway in T. cordifolia. This pathway indicates the genes involved in biosynthesis of alkaloids like berberine, magnoflorine, palmatine, and tembetarine. It includes tyrosine aminotransferase (TAT), Hydroxyphenylpyruvate decarboxylase, Tyrosine decarboxylase (TYDC), Tyrosinase/Phenolase (TYR/3OHase), (S)-Norcoclaurine synthase (NCS), Norcoclaurine 6-O-methyltransferase (NoMT), (S)-Coclaurine N-methyltransferase (CNMT), N-Methylcoclaurine 3'-hydroxylase (NMCH), 3'-Hydroxy-N-methylcoclaurine 4' -O-methyltransferase (4OMT), Corytuberine synthase (CTS), (S)-Corytuberine-N-methyltransferase (SCNMT/RNMT), Berberine bridge enzyme (BBE), S)-Scoulerine 9-O-methyltransferase (SOMT/SMT), (S)-Tetrahydroprotoberberine oxidase (STOX), Columbamine O-methyltransferase (CoOMT), and (S)-Canadine synthase (CAS)
